Drug: Hexachlorophene (USP/INN)
KEGG drug D00859
Also called: Phisohex (TN)

[Properties]
* Formula: C13H6Cl6O2
* Exact mass: 403.8499
* Mol weight: 406.89

[Efficacy]
* Antiseptic, Disinfectant (topical), Detergent

[Classification]
* Anatomical Therapeutic Chemical (ATC) classification > D DERMATOLOGICALS > D08 ANTISEPTICS AND DISINFECTANTS > D08A ANTISEPTICS AND DISINFECTANTS > D08AE Phenol and derivatives > D08AE01 Hexachlorophene

[Comment]
* Phenol derivative
* Same as: C08039
* ATC code: D08AE01

[Cross-references]
* CAS: 70-30-4
* PubChem: 7847924
* ChEBI: 5693
* PDB-CCD: H3P[PDBj]
* LigandBox: D00859
* J-GLOBAL: J1.935F
